Zineb
Rattus norvegicus, Comparative Toxicogenomics Database, MeSH D015038

Zineb results in decreased expression of protein:
- Ache (PMID 3868355)

Effects on cell and tissue processes:
- Zineb affects cellular zinc ion homeostasis, in Thymus Gland, Lymphocytes (PMID 26026913)
- [Zineb affects cellular zinc ion homeostasis] which results in increased abundance of Zinc, in Thymus Gland, Lymphocytes (PMID 26026913)
- [Glyphosate co-treated with Zineb] results in decreased steroid biosynthetic process, in Testis (PMID 23465731)
- Thioctic Acid inhibits the reaction [[Glyphosate co-treated with Zineb] results in decreased steroid biosynthetic process], in Testis (PMID 23465731)
